Myo6: innate immunity interactions
Curated in InnateDB. Organism: Mus musculus.

- Myo6 interacts with Irf8 (physical association; Myo6 dna). chromatin immunoprecipitation array, macrophage, ascites, PMID 21731497